Phosphatidylethanolamine biosynthesis in Escherichia coli (strain UTI89 / UPEC)

Class: Phospholipid metabolism

Sub-pathway: phosphatidylethanolamine from CDP-diacylglycerol
Step 2 of 2: Phosphatidylserine decarboxylase proenzyme, gene psd (UTI89_C4760), UniProt Q1R397, EC 4.1.1.65
  a 1,2-diacyl-sn-glycero-3-phospho-L-serine + H(+) = a 1,2-diacyl-sn-glycero-3-phosphoethanolamine + CO2 [RHEA:20828]
  Cofactors: pyruvate
  Location: Cell membrane; Peripheral membrane protein
  Function: Catalyzes the formation of phosphatidylethanolamine (PtdEtn) from phosphatidylserine (PtdSer).
  Evidence for the pathway: by sequence model
